MNXR171573: reaction in the MetaNetX namespace

Reaction: a 5'-end (N(7)-methyl 5'-triphosphoguanosine)-adenosine in mRNA (MNXM1091132) + H2O (WATER) = a 5'-end phospho-adenosine in mRNA (MNXM1091136) + N(7)-methyl-GDP (MNXM3884)
Not balanced or not checked.
Compounds:
- a 5'-end (N(7)-methyl 5'-triphosphoguanosine)-adenosine in mRNA (MNXM1091132; rheaG:15682)
- H2O (WATER; mnx:WATER), H2O, charge 0, SMILES [H]O[H]
- a 5'-end phospho-adenosine in mRNA (MNXM1091136; rheaG:15686)
- N(7)-methyl-GDP (MNXM3884; chebi:63714), C11H15N5O11P2, charge -2, SMILES C[N+]1=CN([C@@H]2O[C@H](COP(=O)([O-])OP(=O)([O-])[O-])[C@@H](O)[C@H]2O)C2=C1C(=O)NC(N)=N2

The same reaction in each source database:
- Rhea 60868: a 5'-end (N(7)-methyl 5'-triphosphoguanosine)-adenosine in mRNA + H2O = a 5'-end phospho-adenosine in mRNA + N(7)-methyl-GDP + 2 H(+)
